Defb22 (MGI:MGI:3045368)
Organism: Mus musculus
Type: Gene Ontology causal activity model

Annotated activities:
- Defb22 has no recorded molecular function [no data found: GO_REF:0000015]
Other statements:
- Defb22 (located in cell surface (part of sperm)) [direct assay: PMID 18787081]
- Defb22 (located in glycocalyx (part of sperm)) [direct assay: PMID 18787081]